Organism: Homo sapiens
Category: Metabolic

## Summary
Metabolites of Antipyrine are predicted with biotransformer.

## Proteins
Cytochrome P450 3A4 (CYP3A4, P08684)

## Compounds and other labels in the diagram
Antipyrine; Liver

## References
PMID 35536252, PMID 11181494, PMID 3460094, PMID 3267210

Pathway: Antipyrine Predicted Metabolism Pathway (SMP0174782, PW176460)